Curated chemical-gene interactions, Comparative Toxicogenomics Database
Organism: Rattus norvegicus

Interactions in context:
- the compound binds to and results in increased activity of AHR protein (PMID 8866830)
- the compound inhibits the reaction [Tetrachlorodibenzodioxin binds to AHR protein] (PMID 8866830)

Compound: 4'-iodoflavone (MeSH C099018)
